Relations of Homo sapiens SPATA21 in Comparative Toxicogenomics Database, through Pathway Commons

SPATA21 is affected by Nor-9-carboxy-delta9-THC [PMID 30521419]; aflatoxin B1 [PMID 30157460]; aristolochic acid A [PMID 33212167]; benzo[a]pyrene [PMID 27901495, 30157460]; benzo[e]pyrene [PMID 30157460]; methapyrilene [PMID 30157460]; sodium arsenite [PMID 34032870]; urethane [PMID 28818685].